5-hydroxy-2-oxopentanoate (cpd25800) in ModelSEED biochemistry

formula C5H7O4, charge -1, mass 132.0; SMILES O=C([O-])C(=O)CCCO; InChIKey MMTYWJNSFWVPPS-UHFFFAOYSA-M

MetaCyc CPD-9727

Formed in:
- 2-Oxobutyrate => 5-hydroxy-2-oxopentanoate (rxn25411)
Consumed in:
- 5-hydroxy-2-oxopentanoate <=> H2O + 2-keto-4-pentenoate (rxn25412)